Text mining of the figure suggests these Homo sapiens genes: FAS, CAT, FADD, BID, BAX, SIRT1
Text mining of the figure suggests these Mus musculus genes: Fasl, Fas, Cat, Fadd, Bid, Bax, Sirt1

Caption: The ENPs generate excessive ROS, resulting in the peroxidation of lipids, protein and DNA. The oxidative stress then triggers mitochondria or ER induced apoptotic pathways. (1) Intrinsic mitochondria pathway. The oxidative DNA damage activates p53 and causes an increase in Bax levels. With the disruption of mitochondrial membrane potential the cytc and AIF is released to the cytoplasm. The cyt c together with caspase 9 and other factors form apoptosome and activate caspase 3, initiating cell apoptosis. The AIF is then translocated to the nucleus and induces DNA breakage. (2) Intrinsic ER pathway. The unfolded protein accumulation induces caspase 12 activation, and p38 MAPK, Chop and JNK are involved in this pathway. (3) Extrinsic pathway. The Fas association with FasL recruits FADD and pro-caspase8 forming DISC and activated caspase 8. Caspase 8 then activates caspase 3, or truncates Bid to tBid. tBid translocates into mitochondria and favors the release of Cyt C. MT: mitochondria. ER: endoplasmic reticulum. Cyt C: cytochrome c. DISC: death inducing signaling complex. tBid: truncated Bid.
Paper: Engineered nanoparticles induce cell apoptosis: potential for cancer therapy. Dan-Dan Ma, et al. Oncotarget. 2016 Jun 28;7(26):40882-40903. PMC5130051, F2
Pathway figure: Engineered nanoparticles induce cell apoptosis: potential for cancer therapy
